Pathway: dUMP biosynthesis
Organism: Salmonella arizonae (strain ATCC BAA-731 / CDC346-86 / RSK2980)

Class: Pyrimidine metabolism

Sub-pathway: dUMP from dCTP (dUTP route)
Step 1 of 2: dCTP deaminase, gene dcd (SARI_00775), UniProt A9MKX9, EC 3.5.4.13
  dCTP + H2O + H(+) = dUTP + NH4(+) [RHEA:22680]
  Evidence for the pathway: by sequence model
Step 2 of 2: Deoxyuridine 5'-triphosphate nucleotidohydrolase, gene dut (SARI_03910), UniProt A9MKN5, EC 3.6.1.23
  dUTP + H2O = dUMP + diphosphate + H(+) [RHEA:10248]
  Cofactors: Mg(2+)
  Function: This enzyme is involved in nucleotide metabolism: it produces dUMP, the immediate precursor of thymidine nucleotides and it decreases the intracellular concentration of dUTP so that uracil cannot be incorporated into DNA.
  Evidence for the pathway: by sequence model
